Reaction catalysed:
- (R)-mandelonitrile + UDP-alpha-D-glucose = (R)-prunasin + UDP + H(+)
Rhea reactions: (R)-mandelonitrile + UDP-alpha-D-glucose = (R)-prunasin + UDP + H(+) (RHEA:55984)

Swiss-Prot proteins (1 in 1 organisms):
- Prunus dulcis (Almond) (Amygdalus dulcis): UGT85A19 (B2XBQ5)

This is EC 2.4.1.354, (R)-mandelonitrile beta-glucosyltransferase.
Other names: UGT85A19
Class: Transferases (EC 2.-.-.-) > Glycosyltransferases (EC 2.4.-.-) > Hexosyltransferases (EC 2.4.1.-)
Comments:
- The enzyme, characterized from Prunus dulcis (almond), is involved in the biosynthesis of the cyanogenic glycosides (R)-prunasin and (R)-amygdalin.
